Relations of Homo sapiens TXNDC11 in Comparative Toxicogenomics Database, through Pathway Commons
Gene-to-gene relations here were derived automatically, often by joining two papers through a shared chemical. They need not mean that one gene acts on the other.

TXNDC11 is affected by CGP 52608 [PMID 28238834]; Resveratrol [PMID 23557933]; Zinc deficiency [PMID 18593933, 22171008]; aflatoxin B1 [PMID 27153756]; all-trans-retinoic acid [PMID 33167477]; benzo[a]pyrene [PMID 27901495]; butanal [PMID 26079696]; calcitriol [PMID 16002434]; cyclosporin A [PMID 20106945, 25270620]; tunicamycin [PMID 22378314, 29453283].
TXNDC11 is in a complex with RORA.